# Yersinia phage terminase, endonuclease subunit
KEGG ortholog K27548
